Zar1 stores maternal mRNAs in oocytes by mediating formation of a non-membrane bound organelle (Mouse)
GO-CAM causal activity model. Organism: Mus musculus.
Gene products: Zar1

Activities:
1. mRNA 3'-UTR binding, enabled by Zar1 [direct assay: PMID 31598710, PMID 36264786]
   occurs in: cytoplasm (part of primary oocyte) [PMID 20014101]
   part of: oocyte maturation [PMID 31598710]
   directly positively regulates (+) step 2 (Zar1 molecular condensate scaffold activity) [direct assay: PMID 31598710, PMID 36264786]
2. molecular condensate scaffold activity, enabled by Zar1 [direct assay: PMID 36264786]
   occurs in: cytoplasm (part of primary oocyte) [PMID 36264786]
   part of: oocyte maturation (part of membraneless organelle assembly) [PMID 31598710]
   directly positively regulates (+) step 3 (Zar1 RNA sequestering activity) [direct assay: PMID 36264786]
3. RNA sequestering activity, enabled by Zar1 [direct assay: PMID 36264786]
   occurs in: ribonucleoprotein granule (part of primary oocyte) [PMID 36264786]
   part of: oocyte maturation (part of mRNA stabilization (part of negative regulation of translation)) [PMID 36264786]